Curated chemical-gene interactions, Comparative Toxicogenomics Database
Organism: Danio rerio

The compound results in increased expression of mRNA:
- abcc9, abhd4, abl2, acsl1a, acta1b, adcy2a, agrp, agxtb, ahnak, ahsa1a, ak1, akap12b, aldoaa, aldocb, alkbh5, alpi.2, ampd1, and2, angptl4, ankrd22, ankrd24, ankrd37, ankrd9, anxa13l, anxa1a, anxa2a, anxa6, ap1m2, apof, aqp1a.1, arfip1, arl5c, arr3a, arrdc2, arrdc3b, asb10, atic, atosa, atp1a1a.3, atp1a2a, atp2a1l, atp2a2a, b4galt1, bbox1, bcl2l13, bhlhe41, bhmt, bmal2, bzw1b, c1qtnf5, ca5a, camk1ga, camk1gb, caspa, casq2, castor2, cbx7a, ccn1, ccna2, ccnd1, ccng2, cd22, cd63, cdab, cebpd, cftr, ch25hl1.1, chac1, chrne, chrng, cilp2, ckba, cldng, col1a1a, col2a1a, col4a1, col9a2, coro1a, cpn1, cpt1b, crabp2a, crestin, cry4, cry5, csdc2b, csrnp1a, csrnp1b, ctrb.1, cyp11a1.1, cyp1a, cyp1c2, cyp24a1, cyp2k6, cyp4t8, cyp51a1, cyp8b1.3, cysltr1, dapp1, dct, ddit4, ddr2b, ddx39b, ddx52, defbl1, dennd2db, desi1a, desma, dhcr24, dhrs13a.1, dhrs13a.2, diabloa, dio2, dlx2a, dlx2b, dlx4a, dsc2l, dusp1, ebp, eef2k, efemp2a, egln2, egln3, eipr1, elavl1a, eno2, eno3, entpd8, etnk1, eya4, f5, fam13a, fdps, fes, fhl3a, fkbp5, fosab, foxa, foxa1, foxa2, foxd1, foxd3, foxd5, foxg1b, g6pc1a.1, gadd45ba, galk1, gapdhs, gart, gbp, gch2 (PMID 23656298)
- glb1l, gls2a, glulb, gpat3, gpd1b, grb10a, greb1l, grhl2b, gsap, gstp1.2, hbp1, hes1, hhip, hif1al, hif1an, hmga1a, hmgcra, hmgcs1, hnf4a, hnrnpa0b, hps4, hsd11b2, hsd17b12a, hsd17b3, hsd20b2, serpinh1b, hsp70.3, hsp70l, hsp90aa1.1, hspa8l, hspb6, hspb9, igfbp1a, igfbp1b, igfbp3, insig1, irg1l, irge4, irgf1, itga6b, itgb4, ivns1abpb, jag2b, jam2a, kcnh8, kcnk5b, klf13, klf2a, klf3, klf9, krt18a.1, krt8, ldb3b, lipg, lmo7b, lox, loxl5b, lpin1a, lrrc4.2, lss, macc1, malt2, matn4, mb, mcl1b, mgp, midn, mitfa, mknk2b, mmp11a, mpx, mrps18b, msmo1, mybpc3, myl10, myl4, mylipb, mylk4b, mymk, myof, myoz2a, ncoa4, ndrg1b, nfil3-6, nfkbiaa, nfkbiab, niban1a, nkx2.2a, nkx2.2b, nkx2-3, nkx2-9, nme4, nox1, npffl, npl, nr1d1, nr1d2a, nr1h5, nr4a1, nt5c2l1, nt5dc2, ntd5, ntn1a, oaz2b, or41a3, or71at1, osbpl3a, otomp, p4ha2, pah, palmdb, papss2a, pck2, pcolce2b, pdha1b, pdk2b, pdlim7, per2, perp, pfkfb3, pfkfb4b, pfkma, pfkmb, pgam1a, phkg1a, phlda2, phyhd1, pkhd1l1.1, plek2, plekhm1, pmelb, pmp22b, pnp4b, pnp5a, pnpla3, polr1b, pou3f3a, ppfibp2a, ppp1r3da, pptc7a, prdm9, prelid3b, prg4b, prr15lb, ptch1, ptch2, ptges3a, ptk6b, pvalb4, pygma (PMID 23656298)
- pygmb, rab32a, rasd1, rc3h2, rcan3, rel, rgrb, rgs2, rhcgl1, rho, rhoub, rpe65a, runx2a, ruvbl2, s100s, sec14l1, sfpq, sgk1, sgk2b, sgms2a, sh3bp4, slc16a12b, slc16a3b, slc1a5, slc20a1a, slc25a25a, slc26a2, slc26a5, slc2a11b, slc2a12, slc2a15b, slc37a4a, slc43a2a, slc45a2, slc46a1, slc5a1, slc60a1b, slc6a19a.1, slc6a19b, smtnl1, smyd1a, smyhc1, snai1a, snrkb, snx22, soat2, socs1a, socs3a, sparc, spdya, sptlc2a, sptlc3, sqor, srd5a2a, st8sia1, star, stra6, sulf2b, sult1st1, sult1st2, sult1st4, sult2st3, syngr2a, syt10, tacr3l, tagln2, tcap, tcp11l2, tdrd7a, tent5ba, tfcp2l1, tgfbi, tiparp, tm7sf2, tmed3, tmem161a, tmem38a, tmprss13b, tnni2a.4, tnni2b.2, tnni4b.2, tnnt1, tnnt2d, tob1a, tob1b, tp53inp1, tpd52, tph1b, tpma, trim35-39, trim55b, tsc22d2, tspan33a, ttll3, tuba8l3, tuft1b, txlnba, txnipa, ubl3a, ucp1, ugt5a1, ugt5a2, ugt5a5, unc5db, uox, vhl, wbp2, wsb1, xiap, xkr9, zbtb40, zdhhc23a, zfand5a, znf395a, zp2.2, zyg11 (PMID 23656298)

The compound results in decreased expression of mRNA:
- aass, acana, ankrd1b, baz1b, bspry, ca4b, ccnd2b, cdh23, cep135, chd4a, chek2, crygm6, cyp8b1.1, degs2, dnaja1, dnajc21, dtl, ebpl, ephb1, fam120b, foxh1, gabbr1b, galnt2, gata1a, gins2, gnrhr1, GPC5, grin2da, guca1g, hells, hsp90aa1.2, hspa4a, hyal6, ifnphi1, itk, itln2, kctd8, kdm7aa, lgals9l1, lrrfip2, mapkapk2b, mbtps1, mcm10, mcm2, mcm3, mcm5, mcm6, mhc1zaa, micall2a, nos2b, odc1, or93a4, pcsk1, phf20a, pparg, ppp1r27b, ppp1r3b, prelid1b, ptprc, rb1, rbm25b, rfxank, rhbdl2, setx, spp1, ttll7, ugt5d1, vcpip1, wnt6b (PMID 23656298)
- anxa1b (PMID 22634227)

The compound affects the expression of mRNA:
- rhcga (PMID 23656298)

Compound: Beclomethasone (MeSH D001507)
